SPATA2: pathway-derived functional interactions
Reactome functional interaction network. Organism: Homo sapiens.

SPATA2 acts on [catalysis, inhibition, same complex, same reaction, shared input] CYLD.
SPATA2 acts on and is acted on by [activation, catalysis, same complex, same reaction, shared input] RIPK1, TNF, TNFRSF1A, TRADD, TRAF2.
SPATA2 acts on and is acted on by [activation, catalysis, same complex, shared input] BIRC2, BIRC3, RBCK1, RNF31, SHARPIN.
SPATA2 inhibits (-) [inhibition, same complex] CHUK, IKBKB, IKBKG.
SPATA2 is acted on by [expression control] CREB1, NFIC.
SPATA2 is functionally linked, without direction, to [catalysis, inhibition, shared input] RPS27A, UBA52, UBB, UBC, UBE2L3.
SPATA2 is functionally linked, without direction, to [same complex, shared input] IKBKE, OPTN, TBK1.
SPATA2 is functionally linked, without direction, to [same reaction] MIB2, RACK1, TNFAIP3.